Glycoprotein-Asn-oligosaccharides (cpd27187) in ModelSEED biochemistry

formula C4H6N2O2R3, charge 1; SMILES *NC(=O)C[C@H]([NH2+]*)C(*)=O

Synonyms: a [protein]-L-asparagine-[oligosaccharide]

MetaCyc Glycoprotein-Asn-oligosaccharides

Formed in:
- OLIGOSACCHARIDE-DIPHOSPHODOLICHOL + Protein-L-Asparagine <=> H+ + Dolichyl diphosphate + Glycoprotein-Asn-oligosaccharides (rxn17504, EC 2.4.1.119, 2.4.99.18)
- Protein-L-Asparagine + Archaeal-dolichyl-phosphooligosaccharide <=> H+ + Glycoprotein-Asn-oligosaccharides + CPD-18234 (rxn43692, EC 2.4.99.21)
- Protein-L-Asparagine + omega-saturated C55 dolichol phosphate oligosaccharide <=> H+ + Glycoprotein-Asn-oligosaccharides + omega-saturated C55 dolichol phosphate (rxn44207)
- OLIGOSACCHARIDE-DIPHOSPHODOLICHOL [inside] + Protein-L-Asparagine [inside] <=> H+ [inside] + Dolichyl diphosphate [outside] + Glycoprotein-Asn-oligosaccharides [inside] (rxn59289)
- Protein-L-Asparagine [inside] + Archaeal-dolichyl-phosphooligosaccharide [inside] <=> H+ [inside] + Glycoprotein-Asn-oligosaccharides [inside] + omega-saturated C55 dolichol phosphate [outside] (rxn59330)